# Targets of INO4

Organism: Saccharomyces cerevisiae S288C
Source: Saccharomyces Genome Database

Targets (88):
- SRO77 (YBL106C), putative Rab GTPase-binding protein SRO77: chromatin immunoprecipitation-chip
- CDS1 (YBR029C), phosphatidate cytidylyltransferase: chromatin immunoprecipitation-chip
- RKM3 (YBR030W), protein-lysine N-methyltransferase: chromatin immunoprecipitation-chip
- SUP45 (YBR143C), translation termination factor eRF1: chromatin immunoprecipitation-chip, cellular response to heat
- HSP30 (YCR021C), Hsp30p: microarray RNA expression level
- ELO2 (YCR034W), fatty acid elongase ELO2: chromatin immunoprecipitation-chip, cellular response to heat
- MFG1 (YDL233W), Mfg1p: chromatin immunoprecipitation-chip, cellular response to heat
- GYP7 (YDL234C), GTPase-activating protein GYP7: chromatin immunoprecipitation-chip, cellular response to heat
- YDR048C: microarray RNA expression level
- TPI1 (YDR050C), triose-phosphate isomerase TPI1: chromatin immunoprecipitation-chip
- YDR124W, uncharacterized protein: chromatin immunoprecipitation-chip, cellular response to heat
- SWI5 (YDR146C), DNA-binding transcription factor SWI5: chromatin immunoprecipitation-chip
- EKI1 (YDR147W), bifunctional choline kinase/ethanolamine kinase EKI1: chromatin immunoprecipitation-chip
- MSS116 (YDR194C), ATP-dependent RNA helicase: chromatin immunoprecipitation-chip, cellular response to heat
- REF2 (YDR195W), RNA-processing protein REF2: chromatin immunoprecipitation-chip, cellular response to heat
- SPC19 (YDR201W), Spc19p: chromatin immunoprecipitation-chip, cellular response to heat
- NSE3 (YDR288W), Smc5-Smc6 complex subunit NSE3: chromatin immunoprecipitation-chip, cellular response to heat
- CIN10 (YDR387C), Cin10p: chromatin immunoprecipitation-chip, cellular response to heat
- RVS167 (YDR388W), amphiphysin: chromatin immunoprecipitation-chip, cellular response to heat
- TSA2 (YDR453C), thioredoxin peroxidase TSA2: chromatin immunoprecipitation-chip, cellular response to heat
- ITR1 (YDR497C), myo-inositol transporter ITR1: chromatin immunoprecipitation-chip
- SEC20 (YDR498C), Sec20p: chromatin immunoprecipitation-chip, cellular response to heat
- CHO1 (YER026C), CDP-diacylglycerol-serine O-phosphatidyltransferase: chromatin immunoprecipitation-chip
- SAH1 (YER043C), adenosylhomocysteinase: chromatin immunoprecipitation-chip
- YER134C, Mg-dependent acid phosphatase: chromatin immunoprecipitation-chip, cellular response to heat
- CAK1 (YFL029C), cyclin-dependent protein kinase-activating kinase CAK1: chromatin immunoprecipitation-chip, cellular response to heat
- DST1 (YGL043W), transcription elongation factor DST1: chromatin immunoprecipitation-chip, cellular response to heat
- RAD54 (YGL163C), DNA-dependent ATPase RAD54: chromatin immunoprecipitation-chip, cellular response to heat
- STF2 (YGR008C), ATPase-stabilizing factor family protein: chromatin immunoprecipitation-chip, cellular response to heat
- YGR016W, uncharacterized protein: chromatin immunoprecipitation-chip, cellular response to heat
- ART5 (YGR068C), Art5p: chromatin immunoprecipitation-chip, cellular response to heat
- ROM1 (YGR070W), Rho family guanine nucleotide exchange factor ROM1: chromatin immunoprecipitation-chip, cellular response to heat
- MRPL25 (YGR076C), mitochondrial 54S ribosomal protein mL59 MRPL25: chromatin immunoprecipitation-chip, cellular response to heat
- GTF1 (YGR102C), glutamyl-tRNA(Gln) amidotransferase subunit F: chromatin immunoprecipitation-chip, cellular response to heat
- YGR127W, uncharacterized protein: chromatin immunoprecipitation-chip, cellular response to heat
- YGR130C, uncharacterized protein: chromatin immunoprecipitation-chip, cellular response to heat
- PHB1 (YGR132C), prohibitin subunit PHB1: chromatin immunoprecipitation-chip, cellular response to heat
- CHO2 (YGR157W), phosphatidylethanolamine N-methyltransferase: chromatin immunoprecipitation-chip
- SLI1 (YGR212W), N-acetyltransferase: chromatin immunoprecipitation-chip, cellular response to heat
- KEL2 (YGR238C), Kel2p: chromatin immunoprecipitation-chip
- COS6 (YGR295C), Cos6p: chromatin immunoprecipitation-chip, cellular response to heat
- YAP3 (YHL009C), Yap3p: chromatin immunoprecipitation-chip, cellular response to heat
- YHR022C-A, uncharacterized protein: chromatin immunoprecipitation-chip, cellular response to heat
- THR1 (YHR025W), homoserine kinase: chromatin immunoprecipitation-chip, cellular response to heat
- TOM71 (YHR117W), protein channel TOM71: chromatin immunoprecipitation-chip, cellular response to heat
- EPT1 (YHR123W), bifunctional diacylglycerol cholinephosphotransferase/ethanolaminephosphotransferase: chromatin immunoprecipitation-chip
- AXL2 (YIL140W), Axl2p: chromatin immunoprecipitation-chip, cellular response to heat
- MRS1 (YIR021W), Mrs1p: chromatin immunoprecipitation-chip, cellular response to heat
- COX16 (YJL003W), Cox16p: chromatin immunoprecipitation-chip, cellular response to heat
- UBX6 (YJL048C), Ubx6p: chromatin immunoprecipitation-chip
- ERG20 (YJL167W), bifunctional (2E,6E)-farnesyl diphosphate synthase/dimethylallyltranstransferase: chromatin immunoprecipitation-chip
- SET2 (YJL168C), histone methyltransferase SET2: chromatin immunoprecipitation-chip
- SOD1 (YJR104C), superoxide dismutase SOD1: chromatin immunoprecipitation-chip
- ADO1 (YJR105W), adenosine kinase: chromatin immunoprecipitation-chip
- TTI1 (YKL033W), Tti1p: chromatin immunoprecipitation-chip, cellular response to heat
- FAS1 (YKL182W), tetrafunctional fatty acid synthase subunit FAS1: chromatin immunoprecipitation-chip
- YKR018C, uncharacterized protein: chromatin immunoprecipitation-chip, cellular response to heat
- PLN1 (YKR046C), Pln1p: chromatin immunoprecipitation-chip, cellular response to heat
- MET1 (YKR069W), uroporphyrinogen-III C-methyltransferase: chromatin immunoprecipitation-chip, cellular response to heat
- EMC6 (YLL014W), Emc6p: chromatin immunoprecipitation-chip, cellular response to heat
- ISA1 (YLL027W), Fe-binding Fe/S cluster assembly protein ISA1: chromatin immunoprecipitation-chip, cellular response to heat
- USB1 (YLR132C), phosphoric diester hydrolase: chromatin immunoprecipitation-chip, cellular response to heat
- CDC123 (YLR215C), cell proliferation protein CDC123: chromatin immunoprecipitation-chip, cellular response to heat
- MRPL15 (YLR312W-A), mitochondrial 54S ribosomal protein mL57 MRPL15: chromatin immunoprecipitation-chip, cellular response to heat
- SGD1 (YLR336C), Sgd1p: chromatin immunoprecipitation-chip, cellular response to heat
- ELO3 (YLR372W), fatty acid elongase ELO3: chromatin immunoprecipitation-chip, cellular response to heat
- FET3 (YMR058W), ferroxidase FET3: chromatin immunoprecipitation-chip, cellular response to heat
- CMC4 (YMR194C-B), Cmc4p: chromatin immunoprecipitation-chip, cellular response to heat
- NSG2 (YNL156C), Nsg2p: chromatin immunoprecipitation-chip, cellular response to heat
- PSD1 (YNL169C), phosphatidylserine decarboxylase 1: chromatin immunoprecipitation-chip
- ACC1 (YNR016C), acetyl-CoA carboxylase ACC1: chromatin immunoprecipitation-chip
- TIM23 (YNR017W), protein transporter TIM23: chromatin immunoprecipitation-chip
- GAL11 (YOL051W), Gal11p: chromatin immunoprecipitation-chip, cellular response to heat
- PTH4 (YOL114C), Pth4p: chromatin immunoprecipitation-chip, cellular response to heat
- AKR2 (YOR034C), putative palmitoyltransferase AKR2: microarray RNA expression level
- THI72 (YOR192C), thiamine transporter: chromatin immunoprecipitation-chip, cellular response to heat
- TPO4 (YOR273C), Tpo4p: microarray RNA expression level
- COT1 (YOR316C), metal cation transporter COT1: chromatin immunoprecipitation-chip
- YOR316C-A, uncharacterized protein: chromatin immunoprecipitation-chip
- FAA1 (YOR317W), long-chain fatty acid-CoA ligase FAA1: chromatin immunoprecipitation-chip
- MRX11 (YPL041C), Mrx11p: chromatin immunoprecipitation-chip, cellular response to heat
- GLR1 (YPL091W), glutathione-disulfide reductase GLR1: chromatin immunoprecipitation-chip, cellular response to heat
- CAR1 (YPL111W), arginase: chromatin immunoprecipitation-chip, cellular response to heat
- PUS1 (YPL212C), pseudouridine synthase PUS1: chromatin immunoprecipitation-chip, cellular response to heat
- FAS2 (YPL231W), trifunctional fatty acid synthase subunit FAS2: chromatin immunoprecipitation-chip
- CMR3 (YPR013C), Cmr3p: chromatin immunoprecipitation-chip
- HTS1 (YPR033C), histidine--tRNA ligase: chromatin immunoprecipitation-chip, cellular response to heat
- PIN3 (YPR154W), Pin3p: chromatin immunoprecipitation-chip, cellular response to heat

Regulator gene: YOL108C, Ino4p
